RPL31 (ribosomal protein L31)
Signalling relations curated in SPIKE. Organism: Homo sapiens.

- Member of: Ribosomal proteins (family); 60S ribosomal complex (complex)
- Interacts with: EWSR1 (IP) [PMID 16189514, 16713569]; ASF1B (IP) [PMID 17353931]; CNBP (IP) [PMID 17353931]; PSTPIP1 (IP) [PMID 17353931]; YWHAZ (IP) [PMID 17353931]; PINX1 (IP) [PMID 17353931]; LYAR (IP) [PMID 17353931]; DDX56 (IP) [PMID 17353931]; GRB2 (Y2H) [PMID 17145710]; MAGEB2 (IP) [PMID 17353931]; TCEAL9 (IP) [PMID 17353931]